hsa-miR-3181
Homo sapiens, miRTarBase

Content: experimentally tested microRNA to target interactions; genes are those of the organism named

Weak evidence from CLASH, PMID 23622248 (2):
- ATP5F1E (ATP synthase F1 subunit epsilon)
- PHACTR3 (phosphatase and actin regulator 3)

Weak evidence from HITS-CLIP, PMID 19536157 (1):
- VPREB1 (V-set pre-B cell surrogate light chain 1)

Weak evidence from PAR-CLIP, PMID 22012620 (1):
FAM3C

Weak evidence from PAR-CLIP, PMID 23592263 (1):
- KLHDC3 (kelch domain containing 3)

Weak evidence from PAR-CLIP, PMID 26701625 (1):
NFIC

Weak evidence from PAR-CLIP, PMID 27292025 (1):
- ADGRG3 (adhesion G protein-coupled receptor G3)
